Activation, PARP1
Key event 2030, AOP-Wiki

Level of organisation: Molecular
Downstream events: Increase, Mitochondrial dysfunction

Part of:
- Toxicological mechanisms of hepatocyte apoptosis through the PARP1 dependent cell death pathway (AOP 423, as molecular initiating event)